Pathway figure: TLRs mediated the T cells response and programmed cell death process toward tumor environment
Paper: The Role of Toll-Like Receptor in Inflammation and Tumor Immunity. Xiaohong Cen, et al. Front Pharmacol. 2018;9:878. PMC6088210, F1
Automatic matches of the figure's words to Homo sapiens gene names (unchecked): TH, CD4, MYD88, TIRAP, TAM, CD28, CD80, CD86, TRAF6, TBK1, FOS, TRADD, FADD, IRF3

Caption: TLRs mediated the T cells response and programmed cell death process toward tumor environment. After TLRs bind to PAMPs or DAMPs, the activation of pro-inflammatory response and different programmed cell death process are elicited. On one hand, various antigen-presenting cells (APC) are activated, and a programmed maturation is initiated to induce the migration of APC to lymph node. Different TLRs are activated by MYD88 and TRIF to elicit the downstream pathway, leading to the phosphorylation of NF-κB or IRFs and consequent transcription of various genes coding pro-inflammatory cytokine. This cytokine production response to PAMPs/DAMPs and activates different subset of T cells. In addition, naive T cells in the lymph node activate. Differentiated T cells migrate through the blood to the tissue or tumor environment and are further activated by different factor. On the other hand, tumor gene-related programmed cell death is elicited by activation of TLRs signaling pathway. Apoptosis, autophagy, and necrosis are independent but have certain association with each other, which share the same signaling pathways or downstream effected adaptor to induce cancer cell death.
